TRBV19 (Homo sapiens): relations recorded in Comparative Toxicogenomics Database

TRBV19 is affected by benzo[a]pyrene [PMID 22316170].